SynGO synapse annotation of Flot1
GO-CAM causal activity model. Organism: Rattus norvegicus.
Rationale: Much signal was detected outside synapses ("unclassified processes" FIg1B). Fig1 C shows presynaptic DAB labeling of Flotilin-1 in parietal cortex. Of 50 Flot1 positive synapses, 80% of the signals was on the presynaptic side, the remainder on the postsynaptic side (main text p85). This is in line with qualitative observations in the visual cortex of rats (PMID 25732136, Fig6 see additional reference). 8/7/2017 Pim - Authors note: "In synapses, one or two patchy areas appeared on perisynaptic membranes, axon terminals, but never on presynaptic active zones or postsynaptic densities (Fig. 1C), although about half of the synapses showed no labeling". Experimental description: M&M: "Adult female Wistar rats, 10 weeks old, were used for this study"
Gene products: Flot1

Annotated activities:
1. activity of Flot1 [electron microscopy, immunodetection assay: PMID 12591123]
   occurs in: presynapse (part of cerebral cortex) [PMID 12591123]